Organism: Drosophila melanogaster

Receptors in cell-cell communication lists:
1. if (Integrin alpha-PS2): listed by FlyPhoneDB2; other; high rank; annotation

Ligand: Diedel
Protein name: Protein Diedel